Pathway: D-ribose degradation
Organism: Staphylococcus saprophyticus subsp. saprophyticus (strain ATCC 15305 / DSM 20229 / NCIMB 8711 / NCTC 7292 / S-41)

Class: Carbohydrate metabolism

Sub-pathway: D-ribose 5-phosphate from beta-D-ribopyranose
Step 1 of 2: D-ribose pyranase, gene rbsD (SSP1395), UniProt Q49XF7, EC 5.4.99.62
  beta-D-ribopyranose = beta-D-ribofuranose [RHEA:25432]
  Location: Cytoplasm
  Evidence for the pathway: by sequence model
